Autophagy Inhibition in BRAF-Driven Cancers
Autophagy Inhibition in BRAF-Driven Cancers. Mona Foth, et al. Cancers (Basel). 2021 Jul;13(14):3498. PMC8306561, F3

Mechanisms of BRAF inhibitor-induced autophagy. Therapy targeting the MAPK pathway can induce autophagy through several pathways. One way is through direct activation of the MAPK→AMPK/mTOR→ULK1 signaling pathway, leading to activation of VPS34/Beclin1. Another way is through activation of transcription factors, such as TFEB or TFE3, two known master regulators of the expression of key autophagy genes. BRAF inhibition can also induce autophagy through activation of the endoplasmic reticulum (ER) stress gatekeeper GRP78, leading to the activation of ATF4 and transcription of ATG genes. Moreover, the tumor suppressor p53 can induce the transcription of several ATGs, as well as ULK1 and DRAM, resulting in upregulation of autophagy. In theory, MAPK-mediated ARF activation can induce p53, although whether this pathway is used by MAPK-inhibitor exposed cancer cells to upregulate autophagy has not been shown.

Possible Homo sapiens genes, matched automatically to the figure's text: RHEB, TSC2, ULK1, BRAF, TFEB, TFE3, MDM2, EIF2A, ATF4, ATG7
Possible Mus musculus genes, matched automatically to the figure's text: Rheb, Tsc2, Ulk1, Braf, Tfeb, Tfe3, Mdm2, Eif2a, Atf4, Atg7
